Regulon: PaaR regulon
Species: Ralstonia solanacearum GMI1000
Database: RegPrecise 3
Biological process: Phenylacetic acid degradation
Effector: Phenylacetyl-CoA
Regulator family: TetR
Regulator locus tag: RS03754
Regulog: PaaR - Ralstonia
Regulator type: Transcription factor
Regulation mode: repressor
Size: 9 genes in 3 operons
Method: comparative genomics reconstruction; positions are relative to the first gene's start codon

Regulated operons:
- paaF-paaY-paaK. Site: GCCGACCAACCGGTCGGTTAAT at -48 (score 6.2). Genes: paaF (RSc2873): Enoyl-CoA hydratase (EC 4.2.1.17); paaY (RSc2874): thioesterase superfamily protein; paaK (RSc2875): Phenylacetate-coenzyme A ligase (EC 6.2.1.30).
- paaA-paaB-paaC-paaD-paaE. Site: ATTGACCGACCGGTCGGACGAT at -97 (score 6.3). Genes: paaA (RSp0604): Phenylacetate-CoA oxygenase, PaaA subunit; paaB (RSp0605): Phenylacetate-CoA oxygenase, PaaB subunit; paaC (RSp0606): Phenylacetate-CoA oxygenase, PaaC subunit; paaD (RSp0607): Phenylacetate-CoA oxygenase, PaaD subunit; paaE (RSp0608): Probable phenylacetic acid degradation NADH oxidoreductase paaE (EC 1.-.-.-).
- paaF2. Site: ATTAACCGACCGGTTGGTCGGC at -53 (score 6.5). Genes: paaF2 (RSc2872): Enoyl-CoA hydratase (EC 4.2.1.17).
